pirimicarb
Aphis gossypii, Comparative Toxicogenomics Database, MeSH C011994

Pirimicarb results in decreased activity of protein:
- ACHE (PMID 12210959)
